Bleomycin A
KEGG compound C15774

[Properties]
Formula: C53H78N17O21S2R

[Classification]
Lipids > PK  Polyketides > PK14 Non-ribosomal peptide/polyketide hybrids

[Comment]
Component of Bleomycin
Bleomycin A1 (R = S(O)CH3)
Bleomycin A2 (R = S(CH3)2)
Bleomycin A5 (R = NH(CH2)4NH2)
Bleomycin A6 (R = NH(CH2)4NH(CH2)3NH2)

[Cross-references]
PubChem: 47205100
ChEBI: 80092
NIKKAJI: J2.796.283A
